Ecdysterone
Mus musculus, Comparative Toxicogenomics Database, MeSH D004441

Interactions in context:
- [Diosgenin co-treated with Ecdysterone] results in increased expression of IGF1 mRNA (PMID 39395682)
- [Diosgenin co-treated with Ecdysterone] results in increased expression of MYH1E protein (PMID 39395682)
- [Diosgenin co-treated with Ecdysterone] results in increased expression of PIK3R1 mRNA (PMID 39395682)
